Pathway figure: Simplified scheme of pro-inflammatory signal transduction pathways leading to eNOS activation and endothelial hyperpermeability
Paper: The NO cascade, eNOS location, and microvascular permeability. Walter N. Durán, et al. Cardiovasc Res. 2010 Jul 15;87(2):254-261. PMC2895543, Figure 1

Caption: Simplified scheme of pro-inflammatory signal transduction pathways leading to eNOS activation and endothelial hyperpermeability. Binding of pro-inflammatory agonists to their receptors activates a myriad of intracellular second messengers, leading to release of calcium from intracellular stores, PKC activation, Akt/PKB activation, and ERK-1/2 activation. The overall result is a functional state favouring changes in phosphorylation state of eNOS and elevated production of NO and increased permeability of the microvascular barrier. Several elements of the overall signalling paradigm remain elusive, such as the downstream effectors linking eNOS-derived NO to changes in the cytoskeleton and intercellular junctions that produce the hyperpermeable state, the precise role of the balance between cGMP and cAMP [via phosphodiesterases (PDE)] in permeability regulation. The mechanisms involved in the restoration of basal permeability and/or promotion of enhanced barrier integrity are represented by the Epac/Rap1 pathway.
